Organism: Homo sapiens

Complexes listed under this subunit:
1. [this subunit] x3 [PDB; PDB:6u66]

Subunit: ADIPOQ